Organism: Escherichia coli K-12 MG1655
Source: RegulonDB 14.5
Location: 3575721-3578726, reverse strand
Promoter sequences: the transcription start is the capital letter

Genes in order:
1. gntR (b3438): DNA-binding transcriptional repressor GntR
2. gntK (b3437): D-gluconate kinase, thermostable
3. gntU (b4476): low-affinity gluconate transporter

Transcription units:
- gntU; ends at a mapped terminator. Weak evidence, PMID 14529615, 9135111, 34475859.
- gntK, from promoter gntKp (sigma70), start -53 from gntK, sequence cttatacacttaaggcatggatggatattgcttctgatattgtccggctggacaatgttaCcgataacagttacccgtaac; activated by CRP-cyclic-AMP; repressed by IdnR-5-dehydro-D-gluconate, GntR; ends at a mapped terminator. Weak evidence, PMID 9135111.
- gntR, from promoter gntRp2 (sigma70), start -92 from gntR, sequence gcttccggggttttgccgcgtcgttagcacaatgcgatgcaattgatttagtgtatatctAataattgtaaacaagcactg; ends at a mapped terminator. Strong evidence, PMID 8655507.
- gntR, from promoter gntRp3, start -136 from gntR, sequence tttttgcaggcttcctcgctcgctccggtcgcgtgctgatgtacgcttccggggttttgcCgcgtcgttagcacaatgcga; ends at a mapped terminator. Strong evidence, PMID 8655507.
- gntR, from promoter gntRp4, start -154 from gntR, sequence gcatctttgaagcctgcctttttgcaggcttcctcgctcgctccggtcgcgtgctgatgtAcgcttccggggttttgccgc; ends at a mapped terminator. Strong evidence, PMID 8655507.
- gntR, gntK, gntU; ends at a mapped terminator. Strong evidence, PMID 9135111.
- gntK, gntU, from promoter gntKp (sigma70), start -53 from gntK, sequence cttatacacttaaggcatggatggatattgcttctgatattgtccggctggacaatgttaCcgataacagttacccgtaac; activated by CRP-cyclic-AMP; repressed by IdnR-5-dehydro-D-gluconate, GntR; ends at a mapped terminator. Strong evidence, PMID 9135111, 8655507.

Operon: gntRKU
